EC 2.6.1.106: dTDP-3-amino-3,4,6-trideoxy-alpha-D-glucose transaminase

Class: Transferases (EC 2.-.-.-) > Transferring nitrogenous groups (EC 2.6.-.-) > Transaminases (EC 2.6.1.-)
Reaction catalysed:
- dTDP-3-amino-3,4,6-trideoxy-alpha-D-glucose + 2-oxoglutarate = dTDP-3-dehydro-4,6-dideoxy-alpha-D-glucose + L-glutamate
Rhea reactions: dTDP-3-amino-3,4,6-trideoxy-alpha-D-glucose + 2-oxoglutarate = dTDP-3-dehydro-4,6-dideoxy-alpha-D-glucose + L-glutamate (RHEA:39907)
Comments:
- The enzyme is involved in the biosynthesis of dTDP-alpha-D-desosamine, a sugar found in several bacterial macrolide antibiotics including erythromycin, megalomicin A, mycinamicin II, and oleandomycin.
- The reaction occurs in the reverse direction.
Cofactors recorded on its proteins: pyridoxal 5'-phosphate (2)
Pathways recorded on its proteins:
- Antibiotic biosynthesis (2)

Swiss-Prot proteins (2 in 2 organisms):
- Micromonospora megalomicea subsp. nigra: megDII (Q9F837)
- Streptomyces venezuelae: desV (Q9ZGH4)
